Flavanones
Mus musculus, Comparative Toxicogenomics Database, MeSH D044950

Effects on cell and tissue processes:
- Flavanones inhibits the reaction [Vascular Endothelial Growth Factors results in increased positive regulation of sprouting angiogenesis], in Subcutaneous Tissue (PMID 25446852)
